RHEA:42444: L-aspartate + NADP(+) = iminosuccinate + NADPH + H(+)

Left side:
- L-aspartate [L-aspartate(1−)]: CHEBI:29991; formula C4H6NO4, charge -1; SMILES [NH3+][C@@H](CC(=O)[O-])C(=O)[O-]
- NADP(+) [NADP(3−)]: CHEBI:58349; formula C21H25N7O17P3, charge -3; SMILES NC(=O)c1ccc[n+]([C@@H]2O[C@H](COP(=O)([O-])OP(=O)([O-])OC[C@H]3O[C@@H](n4cnc5c(N)ncnc54)[C@H](OP(=O)([O-])[O-])[C@@H]3O)[C@@H](O)[C@H]2O)c1
Right side:
- iminosuccinate [iminoaspartate(1−)]: CHEBI:77875; formula C4H4NO4, charge -1; SMILES [NH2+]=C(CC(=O)[O-])C(=O)[O-]
- NADPH [NADPH(4−)]: CHEBI:57783; formula C21H26N7O17P3, charge -4; SMILES NC(=O)C1=CN([C@@H]2O[C@H](COP(=O)([O-])OP(=O)([O-])OC[C@H]3O[C@@H](n4cnc5c(N)ncnc54)[C@H](OP(=O)([O-])[O-])[C@@H]3O)[C@@H](O)[C@H]2O)C=CC1
- H(+) [hydron]: CHEBI:15378; formula H, charge 1; SMILES [H+]
Reaction SMILES (left to right): [NH3+][C@@H](CC(=O)[O-])C(=O)[O-].NC(=O)C1=CC=C[N+]([C@@H]2O[C@H](COP(=O)([O-])OP(=O)([O-])OC[C@H]3O[C@@H](N4C=NC5=C4N=CN=C5N)[C@H](OP(=O)([O-])[O-])[C@@H]3O)[C@@H](O)[C@H]2O)=C1>>[NH2+]=C(CC(=O)[O-])C(=O)[O-].NC(=O)C1=CN([C@@H]2O[C@H](COP(=O)([O-])OP(=O)([O-])OC[C@H]3O[C@@H](N4C=NC5=C4N=CN=C5N)[C@H](OP(=O)([O-])[O-])[C@@H]3O)[C@@H](O)[C@H]2O)C=CC1.[H+]
Status: approved, chemically balanced.
Cross-references: MetaCyc RXN-22981; KEGG R07407
Comment: RHEA:42444 part of RHEA:11784

Literature: PMID:17651440, PMID:16731057, PMID:21468714, PMID:12496312, PMID:22120624
